MNXR157252: Fatty-acid--CoA ligase (octadecynoate)

Reaction: Linoleoyl CoA n C1829 12CoA + diphosphate + AMP = (9Z,12Z)-octadecadienoate + ATP + CoA
Not balanced or not checked.
Compounds:
- Linoleoyl CoA n C1829 12CoA (MNXM1093275; biggM:lincoa)
- diphosphate (MNXM11; chebi:33019), HO7P2, charge -3, SMILES [H]OP(=O)([O-])OP(=O)([O-])[O-]
- AMP (MNXM728294; chebi:456215), C10H12N5O7P, charge -2, SMILES NC1=NC=NC2=C1N=CN2[C@@H]1O[C@H](COP(=O)([O-])[O-])[C@@H](O)[C@H]1O
- (9Z,12Z)-octadecadienoate (MNXM1108069; chebi:30245), C18H31O2, charge -1, SMILES CCCCC/C=C\C/C=C\CCCCCCCC(=O)[O-]
- ATP (MNXM3; chebi:30616), C10H12N5O13P3, charge -4, SMILES NC1=NC=NC2=C1N=CN2[C@@H]1O[C@H](COP(=O)([O-])OP(=O)([O-])OP(=O)([O-])[O-])[C@@H](O)[C@H]1O
- CoA (MNXM727276; chebi:57287), C21H32N7O16P3S, charge -4, SMILES CC(C)(COP(=O)([O-])OP(=O)([O-])OC[C@H]1O[C@@H](N2C=NC3=C2N=CN=C3N)[C@H](O)[C@@H]1OP(=O)([O-])[O-])[C@@H](O)C(=O)NCCC(=O)NCCS

The same reaction in each source database:
- BiGG FACOAL182_1 (Fatty-acid--CoA ligase (octadecynoate)): AMP C10H12N5O7P + Diphosphate + Linoleoyl CoA  n C1829 12CoA  C39H62N7O17P3S = ATP C10H12N5O13P3 + Coenzyme A + Octadecadienoate  n C182  C18H31O2
